Reaction catalysed:
- a 1,4-lactone + H2O = a 4-hydroxyacid + H(+)
Rhea reactions: a 1,4-lactone + H2O = a 4-hydroxyacid + H(+) (RHEA:12745); D-galactono-1,4-lactone + H2O = D-galactonate + H(+) (RHEA:44900); D-xylono-1,4-lactone 5-phosphate + H2O = 5-phospho-D-xylonate + H(+) (RHEA:52644); L-arabino-1,4-lactone 5-phosphate + H2O = 5-phospho-L-arabinonate + H(+) (RHEA:52648)
Cofactors recorded on its proteins: Zn(2+) (2)

Swiss-Prot proteins (2 in 2 organisms):
- Mycoplasmopsis agalactiae (strain NCTC 10123 / CIP 59.7 / PG2) (Mycoplasma agalactiae): MAG6390 (A5IZ80)
- Mycoplasmopsis synoviae (strain 53) (Mycoplasma synoviae): MS53_0025 (Q4A724)

This is EC 3.1.1.25, 1,4-lactonase.
Other names: gamma-lactonase
Class: Hydrolases (EC 3.-.-.-) > Acting on ester bonds (EC 3.1.-.-) > Carboxylic ester hydrolases (EC 3.1.1.-)
Comments:
- Specific for 1,4-lactones with 4-8 carbon atoms.
- Does not hydrolyze simple aliphatic esters, acetylcholine, sugar lactones or substituted aliphatic lactones, e.g. 3-hydroxy-4-butyrolactone.
